Proposed pathway for repair of uracil-MsmUdgX complexes
A unique uracil-DNA binding protein of the uracil DNA glycosylase superfamily. Pau Biak Sang, et al. Nucleic Acids Res. 2015 Sep 30;43(17):8452-8463. PMC4787834, F7

Proposed pathway for repair of uracil-MsmUdgX complexes. Binding of MsmUdgX to uracil would stall replication which could in turn lead to generation of single stranded gaps or double stranded breaks. Activation of RecA protein upon binding to ss DNA would induce the SOS response through cleavage of LexA. RecBCD proteins would also repair the complex through homologous recombination repair pathway.
